propiverine
Mus musculus, Comparative Toxicogenomics Database, MeSH C015586

Propiverine binds to protein:
- Drd1, Drd2 (PMID 10888308)
